Source: MetaCyc pathway diagram

Processes:
1. pyruvate + D-glyceraldehyde 3-phosphate + H+ => CO2 + 1-deoxy-D-xylulose 5-phosphate
   catalysed by: Dxs; Dxs (needs or is activated by thiamine diphosphate) (inhibited by fluoropyruvate, methyl-acetylphosphonate); 1-deoxy-D-xylulose 5-phosphate synthase
2. NADPH + 1-deoxy-D-xylulose 5-phosphate + H+ <=> NADP+ + MEP
   catalysed by: BAB2_0264; Dxr (needs or is activated by Mn2+, NADPH) (inhibited by fosmidomycin); 1-deoxy-D-xylulose 5-phosphate reductoisomerase, apicoplast (needs or is activated by Mn2+ [plastid], Mg2+ [plastid]) (inhibited by fosmidomycin [plastid], FR-900098 [plastid]); 1-deoxy-D-xylulose 5-phosphate reductoisomerase; 1-deoxy-D-xylulose 5-phosphate reductoisomerase [chloroplast] (inhibited by fosmidomycin [chloroplast])
3. H+ + CTP + MEP => 4-(cytidine 5'-diphospho)-2-C-methyl-D-erythritol + diphosphate
   catalysed by: IspD; 4-diphosphocytidyl-2C-methyl-D-erythritol synthase (needs or is activated by Ca2+, Co2+, Mn2+, Ni2+, Mg2+)
4. 4-(cytidine 5'-diphospho)-2-C-methyl-D-erythritol + ATP => ADP + 2-phospho-4-(cytidine 5'-diphospho)-2-C-methyl-D-erythritol + H+
   catalysed by: IspE; 4-diphosphocytidyl-2-C-methyl-D-erythritol kinase (needs or is activated by Mg2+)
5. 2-phospho-4-(cytidine 5'-diphospho)-2-C-methyl-D-erythritol => 2-C-methyl-D-erythritol-2,4-cyclodiphosphate + CMP
   catalysed by: IspF; 2C-methyl-D-erythritol 2,4-cyclodiphosphate synthase
6. a reduced flavodoxin + 2-C-methyl-D-erythritol-2,4-cyclodiphosphate => (E)-4-hydroxy-3-methylbut-2-en-1-yl diphosphate + H2O + H+ + an oxidized flavodoxin
7. (E)-4-hydroxy-3-methylbut-2-en-1-yl diphosphate + 2 a reduced ferredoxin [iron-sulfur] cluster + 2 H+ => 2 an oxidized ferredoxin [iron-sulfur] cluster + H2O + DMAPP
   catalysed by: 1-hydroxy-2-methyl-2-(E)-butenyl 4-diphosphate reductase [plastid stroma]; IspH (needs or is activated by pamidronate, Co2+, FAD) (inhibited by EDTA)
8. DMAPP <=> IPP
   catalysed by: Fni; isopentenyl-diphosphate delta-isomerase 2 [peroxisome]; isopentenyl-diphosphate delta-isomerase 1 [peroxisome] (needs or is activated by Mg2+ [peroxisome]); Idi1 [cytoplasm]; isopentenyl diphosphate isomerase; isopentenyl pyrophosphate isomerase [chromoplast]; Idi (needs or is activated by Zn2+, Mg2+) (inhibited by iodoacetamide, bromohydrin of isopentenyl pyrophosphate)
9. 2 a reduced ferredoxin [iron-sulfur] cluster + (E)-4-hydroxy-3-methylbut-2-en-1-yl diphosphate + 2 H+ => H2O + 2 an oxidized ferredoxin [iron-sulfur] cluster + IPP
   catalysed by: 1-hydroxy-2-methyl-2-(E)-butenyl 4-diphosphate reductase [plastid stroma]; IspH
10. IPP + DMAPP <=> geranyl diphosphate + diphosphate
   catalysed by: farnesyl pyrophosphate synthase; ω,E,E-farnesyl diphosphate synthase / dimethylallyltranstransferase; E-farnesyl diphosphate synthase; geranyl diphosphate synthase (GPPS.SSU, GPPS.LSU); GPPS (geranyl pyrophosphate synthase, small subunit, geranyl pyrophosphate synthase, large subunit) (inhibited by herbicide 14A, zoledronate, risedronate, minodronate, pamidronate, alendronate); Erg20; IdsA (needs or is activated by Mg2+, Mn2+); farnesyl diphosphate synthase; stellata-2,6,19-triene synthase; geranyl diphosphate synthase / myrcene synthase; geranyl diphosphate synthase; IspA (needs or is activated by Mg2+) (inhibited by iodoacetamide); geranylgeranyl diphosphate synthase; geranylpyrophosphate synthase [chloroplast]
11. geranyl diphosphate + IPP <=> (2E,6E)-farnesyl diphosphate + diphosphate
   catalysed by: farnesyl diphosphate synthase; E-farnesyl diphosphate synthase; IdsA (needs or is activated by Mg2+, Mn2+); ω,E,E-farnesyl diphosphate synthase / dimethylallyltranstransferase; phomopsene synthase; stellata-2,6,19-triene synthase; Erg20; Rv3398c; ω,E,E-farnesyl diphosphate synthase; geranylgeranyl diphosphate synthase; IspA (needs or is activated by Mg2+) (inhibited by iodoacetamide)
12. (2E,6E)-farnesyl diphosphate + IPP => diphosphate + GGPP
   catalysed by: fusicoccadiene synthase; CrtE; PaxG [peroxisome]; IdsA (needs or is activated by Mg2+, Mn2+); farnesyltranstransferase; geranylgeranyl pyrophosphate synthase [endoplasmic reticulum]; geranylgeranyl pyrophosphate synthase [mitochondrion]; phomopsene synthase; geranylgeranyl pyrophosphate synthase [chloroplast]; farnesyl diphosphate synthase; fusicocca-2,10(14)-diene synthase; stellata-2,6,19-triene synthase; geranylgeranyl diphosphate synthase; geranylgeranyl pyrophosphate synthase; ophiobolin F synthase
13. GGPP <=> diphosphate + taxa-4,11-diene
   catalysed by: taxadiene synthase

This is the pathway taxadiene biosynthesis (engineered)

Identifier: PWY-7392
